DCD (Homo sapiens): relations recorded in Comparative Toxicogenomics Database
This database curates links between chemicals and genes. Its gene-to-gene pairs are inferred by rule, often only because both genes are linked to the same chemical, so the cited papers may not show a direct effect.

DCD controls expression of PSMA2; PSMB5.
DCD has its state changed by ABCB1 [PMID 23896426, 25728017]; ABCG2 [PMID 23896426, 37660740]; ALAD [PMID 16341691, 19515364, 20510440, 23896426, 30025905, 30081045]; ALDH2 [PMID 23896426, 28212632]; BACH1 [PMID 23896426, 36096218]; CA1 [PMID 23720494, 23896426]; EGF [PMID 1502195, 23896426]; ESR1 [PMID 23896426, 31689473]; GCLC [PMID 23896426]; GCLM [PMID 23896426, 25728017]; GSTT1 [PMID 23896426, 25728017]; HECTD4 [PMID 23896426, 28212632]; HSPA1B [PMID 16513158, 23896426]; IFNA1 [PMID 16005709, 23896426]; IFNA13 [PMID 16005709, 23896426]; IFNG [PMID 19306086, 23896426]; IL1A [PMID 1502195, 9278552, 23896426]; IL1B [PMID 1502195, 23896426]; IL6 [PMID 16513158, 20471814, 21333594, 23896426]; LEP [PMID 10965932, 23896426]; MCOLN1 [PMID 20864526, 23896426]; MIR182 [PMID 22045813, 23896426]; MIR183 [PMID 22045813, 23896426]; MIR96 [PMID 22045813, 23896426]; MT1A [PMID 22995156, 23896426].
DCD has its state changed by MT2A [PMID 20303360, 21328412, 22005883, 23896426]; MYL2 [PMID 23896426, 28212632]; NBDY [PMID 23720494, 23896426]; NGB [PMID 19154338, 23896426]; OGA; PPCDC [PMID 23720494, 23896426]; PSEN1 [PMID 21239495, 23896426]; SLC11A2 [PMID 12388109, 19306086, 22562489, 23896426, 25483413, 28904291]; SLC30A1 [PMID 18615482, 23896426]; SLC30A2 [PMID 17065149, 17126599, 17349999, 19494234, 19496757, 23896426]; SLC30A3 [PMID 17349999, 23896426]; SLC30A5 [PMID 17234632, 23896426]; SLC30A8 [PMID 16984975, 23896426]; SLC39A1 [PMID 11301334, 12888280, 14525987, 15322118, 17126599, 23896426 and 1 more]; SLC39A14 [PMID 23896426, 28904291]; SLC39A4 [PMID 12801924, 14709598, 15322118, 17126599, 17202136, 23896426]; SLC39A6 [PMID 12839489, 17126599, 18272141, 23896426]; SLC39A8 [PMID 18390834, 22345571, 23896426, 26102734, 34822840]; SLC47A1 [PMID 23896426, 27871888]; SLC47A2 [PMID 23896426, 27871888]; SLC4A7 [PMID 17687451, 23896426]; STIM1 [PMID 23896426, 24953315]; TNF [PMID 7532385, 16513158, 19306086, 22345571, 23896426]; TRPC1 [PMID 23896426, 24953315]; TRPM7 [PMID 23896426, 30770447, 32080757].
DCD has its state changed by TRPV5 [PMID 23896426, 23968883]; TRPV6 [PMID 21146870, 23896426, 23968883]; VDR [PMID 19515364, 20692022, 23433214, 23896426].
DCD is affected by CGP 52608 [PMID 28238834]; Eicosapentaenoic Acid [PMID 15451026]; Resveratrol [PMID 23557933]; Zinc deficiency; acetylsalicylic acid [PMID 17303692]; benzatropine [PMID 34122009]; benzo[a]pyrene [PMID 27901495]; cadmium atom [PMID 24376830]; cadmium dichloride [PMID 23828170]; clozapine [PMID 34122009]; enzyme inhibitor [PMID 23301498]; gold molecular entity [PMID 34973136]; ivermectin [PMID 32959892]; lead(0); nickel atom [PMID 24768652, 25583101]; potassium dichromate [PMID 23718831]; ribonucleotide.
DCD is in a complex with RORA.